7-amino-4-hydroxy-2-naphthalenesulfonic acid
Homo sapiens, Comparative Toxicogenomics Database, MeSH C103885

7-amino-4-hydroxy-2-naphthalenesulfonic acid affects the activity of protein:
- TP53 (PMID 35435491)

7-amino-4-hydroxy-2-naphthalenesulfonic acid metabolite affects the activity of protein:
- TP53 (PMID 35435491)
